Organism: Escherichia coli O17:K52:H18 (strain UMN026 / ExPEC)

Sub-pathway: D-glucose from alpha,alpha-trehalose
Step 1 of 1: Cytoplasmic trehalase, gene treF (ECUMN_4020), UniProt B7NEG2, EC 3.2.1.28
  alpha,alpha-trehalose + H2O = alpha-D-glucose + beta-D-glucose [RHEA:32675]
  Location: Cytoplasm
  Function: Hydrolyzes trehalose to glucose. Could be involved, in cells returning to low osmolarity conditions, in the utilization of the accumulated cytoplasmic trehalose, which was synthesized in response to high osmolarity.
  Evidence for the pathway: by sequence model

Pathway: trehalose degradation (glycan degradation) in Escherichia coli O17:K52:H18 (strain UMN026 / ExPEC).
